Organism: Rhizobium etli (strain ATCC 51251 / DSM 11541 / JCM 21823 / NBRC 15573 / CFN 42)

Sub-pathway: chorismate from D-erythrose 4-phosphate and phosphoenolpyruvate
Step 2 of 7: 3-dehydroquinate synthase, gene aroB (RHE_CH03825), UniProt Q2K3L3, EC 4.2.3.4
  7-phospho-2-dehydro-3-deoxy-D-arabino-heptonate = 3-dehydroquinate + phosphate [RHEA:21968]
  Cofactors: Co(2+), Zn(2+), NAD(+)
  Location: Cytoplasm
  Function: Catalyzes the conversion of 3-deoxy-D-arabino-heptulosonate 7-phosphate (DAHP) to dehydroquinate (DHQ).
  Evidence for the pathway: by sequence model
Step 4 of 7: Shikimate dehydrogenase (NADP(+)), gene aroE (RHE_CH00003), UniProt Q2KE99, EC 1.1.1.25
  shikimate + NADP(+) = 3-dehydroshikimate + NADPH + H(+) [RHEA:17737]
  Evidence for the pathway: by sequence model
Step 6 of 7: 3-phosphoshikimate 1-carboxyvinyltransferase, gene aroA (RHE_CH00884), UniProt Q2KBU1, EC 2.5.1.19
  3-phosphoshikimate + phosphoenolpyruvate => 5-O-(1-carboxyvinyl)-3-phosphoshikimate + phosphate [RHEA:21256]
  Location: Cytoplasm
  Function: Catalyzes the transfer of the enolpyruvyl moiety of phosphoenolpyruvate (PEP) to the 5-hydroxyl of shikimate-3-phosphate (S3P) to produce enolpyruvyl shikimate-3-phosphate and inorganic phosphate.
  Evidence for the pathway: by sequence model
Step 7 of 7: Chorismate synthase, gene aroC (RHE_CH00935), UniProt Q2KBP0, EC 4.2.3.5
  5-O-(1-carboxyvinyl)-3-phosphoshikimate = chorismate + phosphate [RHEA:21020]
  Cofactors: FMNH2
  Evidence for the pathway: by sequence model

Pathway: chorismate biosynthesis (metabolic intermediate biosynthesis) in Rhizobium etli (strain ATCC 51251 / DSM 11541 / JCM 21823 / NBRC 15573 / CFN 42).
